S-Adenosylhomocysteine
Danio rerio, Comparative Toxicogenomics Database, MeSH D012435

Effects on cell and tissue processes:
- [[Cadmium co-treated with [Polypropylenes results in increased abundance of Microplastics]] affects metabolic process] which results in increased abundance of S-Adenosylhomocysteine, in Intestines (PMID 39288879)
- [[Cadmium co-treated with [Polyvinyl Chloride results in increased abundance of Microplastics]] affects metabolic process] which results in increased abundance of S-Adenosylhomocysteine, in Intestines (PMID 39288879)
